Regulon: LexA regulon
Organism: Escherichia coli str. K-12 substr. MG1655
Source: RegPrecise 3
Regulator type: Transcription factor
Regulation mode: repressor
Size: 30 genes in 26 operons
Method: comparative genomics reconstruction; positions are relative to the first gene's start codon
Biological process: SOS response
Effector: DNA damage
Regulator family: LexA
Regulator locus tag: b4043
Regulog: LexA - Enterobacteriales

Regulated operons:
- uvrD. Site: ATCTGTATATATACCCAGCT at -76 (score 4.9). Genes: uvrD (b3813): ATP-dependent DNA helicase II.
- recA-recX. Site: TACTGTATGAGCATACAGTA at -79 (score 5.7). Genes: recA (b2699): Recombinase A; recX (b2698): regulatory protein RecX.
- sulA. Site: TACTGTACATCCATACAGTA at -42 (score 5.6). Genes: sulA (b0958): Cell division inhibitor sulA.
- dinB. Site: CACTGTATACTTTACCAGTG at -34 (score 4.8). Genes: dinB (b0231): DNA polymerase IV (EC 2.7.7.7).
- lexA-dinF. Sites: TGCTGTATATACTCACAGCA at -47 (score 5.1); AACTGTATATACACCCAGGG at -26 (score 5.2). Genes: lexA (b4043): LexA repressor; dinF (b4044): DNA-damage-inducible SOS response protein.
- ftsK. Site: TCCTGTTAATCCATACAGCA at -96 (score 5). Genes: ftsK (b0890): DNA translocase FtsK.
- ydjM. Sites: CACTGTATAAAAATCCTATA at -52 (score 4.4); TACTGTACGTATCGACAGTT at -34 (score 4.7). Genes: ydjM (b1728): membrane-bound metal-dependent hydrolase.
- recN. Sites: TACTGTATATAAAACCAGTT at -68 (score 5.7); TACTGTACACAATAACAGTA at -46 (score 4.9); TAATGGTTTTTCATACAGGA at -28 (score 4.7). Genes: recN (b2616): DNA repair protein RecN.
- dinI. Site: ACCTGTATAAATAACCAGTA at -39 (score 5.6). Genes: dinI (b1061): DNA damage-inducible protein.
- uvrB. Site: AACTGTTTTTTTATCCAGTA at -94 (score 5.6). Genes: uvrB (b0779): Excinuclease ABC subunit B.
- ruvA-ruvB. Site: CGCTGGATATCTATCCAGCA at -69 (score 5). Genes: ruvA (b1861): Holliday junction helicase subunit A; ruvB (b1860): Holliday junction DNA helicase B.
- yebG. Site: TACTGTATAAAATCACAGTT at -37 (score 5.3). Genes: yebG (b1848): SOS regulon DNA damage-inducible protein.
- ssb. Site: ACCTGAATGAATATACAGTA at -170 (score 5.5). Genes: ssb (b4059): single-strand binding protein.
- dinG. Site: TATTGGCTGTTTATACAGTA at -34 (score 4.9). Genes: dinG (b0799): ATP-dependent helicase DinG/Rad3.
- cho. Site: CACTGGATAGATAACCAGCA at -33 (score 5.1). Genes: cho (b1741): endonuclease of nucleotide excision repair.
- ygjF. Site: TGCTGTTTTTATAAACAATG at -69 (score 4.9). Genes: ygjF (b3068): DNA glycosylase, G/U mismatch specific.
- tisB. Site: TACTGTTTATTTATACAGTA at -254 (score 6.1). Genes: tisB (b4618): lexA-regulated toxic peptide.
- dinD. Site: AACTGTATATAAATACAGTT at -63 (score 5.9). Genes: dinD (b3645): DNA-damage-inducible protein.
- dinQ. Sites: TGCTGGTTTTATAACCTGCA at -188 (score 4.3); TACTGTATGATTATCCAGTT at -166 (score 5.7). Genes: dinQ (b4613): Damage inducible, function unknown.
- yjiW. Site: TACTGATGATATATACAGGT at -95 (score 5). Genes: yjiW (b4347): LexA regulated, putative SOS response.
- polB. Site: GACTGTATAAAACCACAGCC at -73 (score 4.3). Genes: polB (b0060): DNA polymerase II (EC 2.7.7.7).
- uvrA. Site: TACTGTATATTCATTCAGGT at -103 (score 5.5). Genes: uvrA (b4058): excinuclease ABC subunit A.
- ybfE. Site: AACTGATTAAAAACCCAGCG at -136 (score 4.5). Genes: ybfE (b0685): LexA regulated protein.
- umuD-umuC. Site: TACTGTATATAAAAACAGTA at -39 (score 6.1). Genes: umuD (b1183): DNA polymerase V, subunit UmuD; umuC (b1184): DNA polymerase V, subunit UmuC.
- sbmC. Site: TACTGTATATAAAAACAGTA at -34 (score 6.1). Genes: sbmC (b2009): DNA gyrase inhibitor.
- yafH. Site: AAATGTTTTTACATCCACTA at -73 (score 4.3). Genes: yafH (b0221): Acyl-CoA dehydrogenase, short-chain specific (EC 1.3.99.2).
